Organism: Burkholderia cenocepacia (strain HI2424)

Sub-pathway: dTMP from thymine
Step 1 of 2: Thymidine phosphorylase, gene deoA (Bcen2424_6240), UniProt A0KCQ9, EC 2.4.2.4
  thymidine + phosphate = 2-deoxy-alpha-D-ribose 1-phosphate + thymine [RHEA:16037]
  Evidence for the pathway: by sequence model

Pathway: dTMP biosynthesis via salvage pathway (pyrimidine metabolism) in Burkholderia cenocepacia (strain HI2424).
